OCRL (Homo sapiens): relations recorded in HumanCyc
These relations were computed from reaction records, so a cited paper may support only one of the underlying steps.

OCRL catalyses a step that precedes the step catalysed by PLCB1 [PMID 7761412]; PLCB3 [PMID 1644792, 2167438, 7607669, 7612006, 7633416, 7721860 and 20 more]; PLCB4 [PMID 1644792, 2167438, 7607669, 7612006, 7633416, 7721860 and 20 more]; PLCG1 [PMID 1644792, 2167438, 7607669, 7612006, 7633416, 7721860 and 20 more]; PLCH2 [PMID 1644792, 2167438, 7607669, 7612006, 7633416, 7721860 and 20 more].